APOBEC3B
Organism: Homo sapiens

Complexes listed under this subunit:
APOBEC3B x2 [PDB; PDB:5sxh, PDB:5cqd, PDB:5sxg, PDB:5tkm]